# Sultosilic acid piperazine salt
KEGG drug D08551
Also called: Piperazine sultosylate; Mimedran (TN)

[Properties]
- Formula: C13H12O7S2. C4H10N2
- Exact mass: 430.0868
- Mol weight: 430.50

[Efficacy]
- Antihyperlipidemic

[Classification]
- Antimicrobials > Antiparasitics > Antinematodal agents > Piperazine and derivatives

[Comment]
- Chemical structure group: DG01927

[Cross-references]
- CAS: 57775-27-6
- PubChem: 96025236
- LigandBox: D08551
- J-GLOBAL: J300.173C
